Caption: Schematic of Anthocyanin Biosynthetic Pathway (ABP) branches relevant to Clausena lansium (Lour.) Skeels Fruit Peels Color. Anthocyanidins (cyanidin, and delphinidin) are modified from leucoanthocyanidins. Brown peels gentians contain gentiocyanin, and purple gentians mainly Leucodelphinidin, whereas both accumulates exclusively pelargonidin. Abbreviations: CHI, chalcone isomerase; CHS, chalcone synthase; FLS flavonol synthase, DFR, dihydroflavonol 4-reductase; DHK, Dihydrokaempferol; DHM, Dihydromyricetin; DHQ, Dihydroquercetin; F3’5’H, flavonoid 3’,5’-hydroxlase and anthocyanidin synthase (ANS). The small red circles and squares indicate metabolites and log2 of the up-regulated genes of the peels respectively
Paper: Metabolome and transcriptome analysis reveal the pigments biosynthesis pathways in different color fruit peels of Clausena lansium L. Skeels
. Zhichang Zhao, et al. Front Plant Sci. 2024;15(NA). PMC11825772, F5
Pathway figure: Anthocyanin Biosynthetic Pathway (ABP) branches relevant to Clausena lansium (Lour
